Ortholog: protocadherin Fat 1/3
KEGG ortholog K16506
Symbol: FAT1_3

Pathways:
* Cadherin signaling (map04519)

Diseases:
* Spinocerebellar ataxia (SCA) (H00063)

Functional classification:
* KEGG Orthology (KO) > Brite Hierarchies > Protein families: signaling and cellular processes > Exosome
* KEGG Orthology (KO) > Brite Hierarchies > Protein families: signaling and cellular processes > Cell adhesion molecules
* Exosome > Exosomal proteins > Exosomal proteins of haemopoietic cells  (B-cell, T-cell, DC-cell, reticulocyte, and mast cell)
* Cell adhesion molecules > Cadherins > Cadherin related

Genes in model organisms:
* Homo sapiens (human): FAT3, FAT1, FAT2
* Mus musculus (house mouse): Fat1, Fat2, Fat3
* Drosophila melanogaster (fruit fly): kug
* Caenorhabditis elegans (nematode): cdh-4
* Rattus norvegicus (rat): Fat3, Fat2, Fat1
* Danio rerio (zebrafish): fat1a, fat1b, fat2, fat3b, fat3a

References:
* Hou R and Sibinga NE. Atrophin proteins interact with the Fat1 cadherin and regulate migration and orientation in vascular smooth muscle cells. J Biol Chem 284:6955-65 (2009) doi:10.1074/jbc.M809333200
* Matsui S et al. Knockdown of Fat2 by siRNA inhibits the migration of human squamous carcinoma cells. J Dermatol Sci 51:207-10 (2008) doi:10.1016/j.jdermsci.2008.04.006
